Relations of Homo sapiens LINC02032 in Comparative Toxicogenomics Database, through Pathway Commons

LINC02032 is affected by gold molecular entity [PMID 34973136].